MNXR155143: Transport of 9-Cis-Retinoate

Reaction: 9-cis-retinoate [side 1] = 9-cis-retinoate [side 2]
Mass and charge balanced. Transport between compartments.
Compounds:
- 9-cis-retinoate (MNXM1364383; chebi:78630), C20H27O2, charge -1, SMILES CC1=C(/C=C/C(C)=C\C=C\C(C)=C\C(=O)[O-])C(C)(C)CCC1

The same reaction in each source database:
- BiGG CE1617te (Transport of 9-Cis-Retinoate): 9-cis-retinoate [extracellular] = 9-cis-retinoate [cytosol]
- BiGG EX_CE1617_e (Exchange of 9-Cis-Retinoate): 9-cis-retinoate [model boundary] = 9-cis-retinoate [extracellular]
- VMH CE1617te: 9-cis-retinoate [cytosol] => 9-cis-retinoate [extracellular]
